Organism: Homo sapiens

Subunits
Histone deacetylase 1 (HDAC1, UniProt Q13547), EC 3.5.1.98. Responsible for the deacetylation of lysine residues on the N-terminal part of the core histones (H2A, H2B, H3 and H4). Histone deacetylation gives a tag for epigenetic repression and plays an important role in transcriptional regulation, cell cycle progression and developmental events. Histone deacetylases act via the formation of large multiprotein complexes. Deacetylates SP proteins, SP1 and SP3, and regulates their function. Component of the BRG1-RB1-HDAC1 complex, which negatively regulates the CREST-mediated transcription in resting neurons. Upon calcium stimulation, HDAC1 is released from the complex and CREBBP is recruited, which facilitates transcriptional activation. Deacetylates TSHZ3 and regulates its transcriptional repressor activity. Deacetylates 'Lys-310' in RELA and thereby inhibits the transcriptional activity of NF-kappa-B. Deacetylates NR1D2 and abrogates the effect of KAT5-mediated relieving of NR1D2 transcription repression activity. Component of a RCOR/GFI/KDM1A/HDAC complex that suppresses, via histone deacetylase (HDAC) recruitment, a number of genes implicated in multilineage blood cell development. Involved in CIART-mediated transcriptional repression of the circadian transcriptional activator: CLOCK-ARNTL/BMAL1 heterodimer. Required for the transcriptional repression of circadian target genes, such as PER1, mediated by the large PER complex or CRY1 through histone deacetylation.
Paired amphipathic helix protein Sin3a (SIN3A, UniProt Q96ST3). Acts as a transcriptional repressor. Corepressor for REST. Interacts with MXI1 to repress MYC responsive genes and antagonize MYC oncogenic activities. Also interacts with MXD1-MAX heterodimers to repress transcription by tethering SIN3A to DNA. Acts cooperatively with OGT to repress transcription in parallel with histone deacetylation. Involved in he control of the circadian rhythms. Required for the transcriptional repression of circadian target genes, such as PER1, mediated by the large PER complex through histone deacetylation.
Transcription factor PU.1 (SPI1, UniProt P17947). Binds to the PU-box, a purine-rich DNA sequence (5'-GAGGAA-3') that can act as a lymphoid-specific enhancer. This protein is a transcriptional activator that may be specifically involved in the differentiation or activation of macrophages or B-cells. Also binds RNA and may modulate pre-mRNA splicing (By similarity).

Enzyme or complex: PU.1-SIN3A-HDAC complex